Proposed schema on inhibitory effects of nicotine on LPS-induced microglial activation
Nicotine inhibits activation of microglial proton currents via interactions with α7 acetylcholine receptors. Mami Noda, et al. J Physiol Sci. 2017;67(1):235-245. PMC5910455, F8

Proposed schema on inhibitory effects of nicotine on LPS-induced microglial activation. LPS, glycolipids found in the outer membrane of some types of Gram-negative bacteria, bind to Toll-like receptor 4 (TLR4) and activate signaling pathways; extracellular signal-regulated kinase (ERK)/p38 mitogen-activated protein kinase (MAPK), AP1, nuclear factor-κB (NF-κB), or IRFs (IRF3/IRF7), and hence production and release of pro-inflammatory cytokines, nitric oxide (NO) via inducible NO synthase and tumor necrosis factor-α (TNF-α). LPS also upregulates NADPH oxidase (NOX) assembly. The voltage-gated H+ channel, HVCN1, enables NOX function by compensating cellular loss of electrons with protons, which are required for phagocytosis. Furthermore, HVCN1 was required for NOX-dependent ROS generation. Nicotine binds to α7 nAChR in microglia, causing transient increase in intracellular Ca2+ in phospholipase C (PLC)/inositol 1,4,5-trisphosphate (IP3)-dependent manner [], negatively modulates LPS-induced release of TNF-α. Cholinergic protection via α7 nAChR and PI3K-Akt pathway in LPS-induced neuroinflammation is also reported []. Nicotine may inhibit LPS-induced NOX. On the other hand, nicotine inhibits H+ current without affecting LPS-increased expression of HVCN1. Presumably, α7 nAChR signaling inhibits function of HVCN1 either directly or by inhibiting NOX, hence attenuating ROS production and further stimulation of pro-inflammatory cytokines, NO and TNF-α

Possible Homo sapiens genes, matched automatically to the figure's text: PLCG2, JUN, PLCB4, PLCD1, JUNB, JUND, PLCD3, TLR4, PLCD4, PLCZ1, FOSB, FOSL2, PLCE1, PLCB2, PLCB3, MAPK11, FOSL1, PLCB1, PLCG1, TNF, MAPK12, MAPK14, HVCN1, MAPK3, FOS, NFKB1, MAPK1, MAPK13, IRF6
